Reaction: L-Glutamine + 3-Mercaptopyruvate <-> L-Cysteine + 2-Oxoglutaramate (SABIO-RK)

Rattus norvegicus: glutamine---pyruvate transaminase (EC 2.6.1.15).
  - 3-Mercaptopyruvate + L-Glutamine => L-Cysteine + 2-Oxoglutaramate; rate law Michaelis-Menten; pH 8.4, 37 °C; Km(3-Mercaptopyruvate) 0.0048 M, concentration(3-Mercaptopyruvate) 0 to 0.02 M, concentration(L-Glutamine) 0.02 M, Vmax 0.0002389 mol s^-1 g^-1